Text mining of the figure suggests these Homo sapiens genes: HDAC7, HDAC5, HDAC8, SIRT6, SIRT2, HDAC6, HDAC11, YWHAQ, BIN2, BDKRB2, SIRT4, HDAC10, HDAC3, SIRT5, SIRT7, HDAC4, SIRT3, HDAC1, HDAC9, MYBL2, HDAC2, SIRT1

Caption: In the absence of BR, several negative regulators (BKI1 and BIK1) act to inhibit BR signaling at BRI1/BAK1 receptors, and BIN2 phosphorylates BES1/BZR1 family transcription factors to inhibit their function through several mechanisms. BIN2 also phosphorylates other transcription factors such as PIF4, MYBL2 and HAT1 to regulate their activities. Without BR signaling, expression of BR-induced genes is relatively low, whereas BR-repressed genes are more highly expressed, leading to suppressed BR responses. When present, BRs bind to receptor BRI1 and co-receptor BAK1, which leads to the disassociation of BKI1 and BIK1 as well as phosphorylation and activation of BRI1/BAK1, which activates BSK1, CDG1 and BSU1. BSU1 then functions to inhibit BIN2 kinase function while KIB1 ubiquitinates BIN2. PP2A activates BES1/BZR1 by dephosphorylation and cytoplasmic BKI1 sequesters 14–3-3s that otherwise sequester BES1/BZR1 in the cytoplasm. These events lead to accumulation of dephosphorylated BES1/BZR1 in the nucleus. BES1/BZR1 binds to E-box elements and interacts with cofactors (such as histone-modifying enzymes REF6 and SDG8 and transcription elongation factor IWS1) and BR-related transcription factors (BR-TFs, such as PIF4 and BIM1) to activate BR-induced gene expression. On the other hand, BES1/BZR1 binds to BRRE sites and interacts with co-repressors (TPL and MYBL2), histone deacetylase (HDAC) and likely other BR-TFs to inhibit BR-repressed genes. The large number of BR-regulated genes (~5000) enables cell elongation and other BR-regulated processes.
Paper: Cross-talk of Brassinosteroid signaling in controlling growth and stress responses. Trevor Nolan, et al. Biochem J. 2017 Jul 27;474(16):2641-2661. PMC6296487, F1
Pathway figure: BR signaling pathway
